GntR regulon
Escherichia coli K-12 MG1655, RegulonDB 14.5

The Gluconate repressor," GntR, is a transcription factor that negatively regulates the operon involved in the catabolism of D-gluconate via the Entner-Doudoroff pathway and also represses genes involved in two different systems related to D-gluconate uptake: gluconate I and gluconate II . This regulator is part of the gntRKU operon, yet it can also be constitutively expressed as an independent (gntR) transcription unit . Gluconate I is considered the main system for transport of D-gluconate and contains genes that encode high- and low-affinity gluconate transporters . The D-gluconate II system is capable of transport of L-idonate and also is regulated by IdnR; the genes involved in this system encode another high-affinity gluconate transporter . In addition, the genes regulated are induced when Escherichia coli is grown in the presence of the inducer, D-gluconate, and in the absence of glucose.

Encoded by: gntR
Also called: GntR
Active forms: GntR
Inactive forms: GntR-D-gluconate
Effectors that inactivate it: D-gluconate
Regulator type: transcription factor
Targets: 11 genes (0 activated, 11 repressed, 0 both)
Site symmetry: inverted-repeat
Sequences: binding site in capitals, flanks in lower case

Regulated transcription units and genes:
- gntK (promoter gntKp, sigma70): gntK, D-gluconate kinase, thermostable
    repressor, site tgttaccgatAACAGTTACCCGTAACATTTttaattcttg at 15.5 from the transcription start; confirmed evidence (a person inferred or reviewed a computer inference of sequence function based on similarity to a consensus sequence.; binding of purified proteins; site mutation; automated inference based on similarity to consensus sequences; gene expression analysis; high-throughput dna affinity purification (dap) sequencing). PMID 12618441, 34824476, 11115104, 26151451
    repressor, site tccggctggaCAATGTTACCGATAACAGTTacccgtaaca at 2.5 from the transcription start; confirmed evidence (a person inferred or reviewed a computer inference of sequence function based on similarity to a consensus sequence.; binding of purified proteins; site mutation; automated inference based on similarity to consensus sequences; gene expression analysis; high-throughput dna affinity purification (dap) sequencing). PMID 12618441, 9135111, 34824476, 11115104, 26151451, 8655507
- gntT (promoter gntTp1, sigma70): gntT, high-affinity gluconate transporter
    repressor, site ctcaaacgccAGATGTTACCCGTATCATTCacatgggtac at -14.5 from the transcription start; strong evidence (a person inferred or reviewed a computer inference of sequence function based on similarity to a consensus sequence.; automated inference based on similarity to consensus sequences; binding of purified proteins; traceable author statement to experimental support; gene expression analysis; high-throughput dna affinity purification (dap) sequencing). PMID 9358057, 9537375, 9657988, 34824476, 11115104, 26151451
    repressor, site gtcagaaaatTGACGTTACCCATAACAAATgaaaggccag at 127.5 from the transcription start; strong evidence (a person inferred or reviewed a computer inference of sequence function based on similarity to a consensus sequence.; automated inference based on similarity to consensus sequences; binding of purified proteins; traceable author statement to experimental support; gene expression analysis; high-throughput dna affinity purification (dap) sequencing). PMID 9537375, 9657988, 34824476, 11115104, 26151451
- edd-eda (promoter eddp, sigma70): edd, phosphogluconate dehydratase; eda, KHG/KDPG aldolase
    repressor, site tatgaatccaCAATTGTTACGCGTAACAAAtcgaatcatt at 128.5 from the transcription start; confirmed evidence (a person inferred or reviewed a computer inference of sequence function based on similarity to a consensus sequence.; binding of purified proteins; site mutation). PMID 1624451, 11115104, 15659677
    repressor, site tcctttatggTTATTTTACCGGTAACATGAtcttgcgcag at -93.5 from the transcription start; strong evidence (a person inferred or reviewed a computer inference of sequence function based on similarity to a consensus sequence.; binding of purified proteins; automated inference based on similarity to consensus sequences; high-throughput dna affinity purification (dap) sequencing). PMID 1624451, 34824476, 11115104, 15659677, 26151451
- gntT (promoter gntTp3): gntT, high-affinity gluconate transporter
    repressor, site gtcagaaaatTGACGTTACCCATAACAAATgaaaggccag at 83.5 from the transcription start; strong evidence (a person inferred or reviewed a computer inference of sequence function based on similarity to a consensus sequence.; automated inference based on similarity to consensus sequences; binding of purified proteins; traceable author statement to experimental support; gene expression analysis; high-throughput dna affinity purification (dap) sequencing). PMID 9537375, 9657988, 34824476, 11115104, 26151451
    repressor, site ctcaaacgccAGATGTTACCCGTATCATTCacatgggtac at -58.5 from the transcription start; strong evidence (a person inferred or reviewed a computer inference of sequence function based on similarity to a consensus sequence.; automated inference based on similarity to consensus sequences; binding of purified proteins; traceable author statement to experimental support; gene expression analysis; high-throughput dna affinity purification (dap) sequencing). PMID 9358057, 9537375, 9657988, 34824476, 11115104, 26151451
- gntT (promoter gntTp2): gntT, high-affinity gluconate transporter
    repressor, site gtcagaaaatTGACGTTACCCATAACAAATgaaaggccag at 86.5 from the transcription start; strong evidence (a person inferred or reviewed a computer inference of sequence function based on similarity to a consensus sequence.; automated inference based on similarity to consensus sequences; binding of purified proteins; traceable author statement to experimental support; gene expression analysis; high-throughput dna affinity purification (dap) sequencing). PMID 9537375, 9657988, 34824476, 11115104, 26151451
    repressor, site ctcaaacgccAGATGTTACCCGTATCATTCacatgggtac at -55.5 from the transcription start; strong evidence (a person inferred or reviewed a computer inference of sequence function based on similarity to a consensus sequence.; automated inference based on similarity to consensus sequences; binding of purified proteins; traceable author statement to experimental support; gene expression analysis; high-throughput dna affinity purification (dap) sequencing). PMID 9358057, 9537375, 9657988, 34824476, 11115104, 26151451
- gntXY (promoter gntXp, sigma70): yhgH, DNA utilization protein YhgH; nfuA, iron-sulfur cluster carrier protein NfuA
    repressor, site ctgttgcagcACGGCTTCGGCCATATCAGCaagtgacagc at -15.0 from the transcription start; weak evidence (automated inference based on similarity to consensus sequences). PMID 9871335
- idnK (promoter idnKp, sigma70): idnK, D-gluconate kinase, thermosensitive
    repressor, site tgttacattaCTATGTTACGCATAACGTGAtgtgccttgt at -83.5 from the transcription start; weak evidence (a person inferred or reviewed a computer inference of sequence function based on similarity to a consensus sequence.; automated inference based on similarity to consensus sequences; gene expression analysis; high-throughput dna affinity purification (dap) sequencing). PMID 14593252, 34824476, 11115104, 26151451
    repressor, site tgaagatcacGTCAGAAAATTGTTACATTActatgttacg at -103.5 from the transcription start; weak evidence (a person inferred or reviewed a computer inference of sequence function based on similarity to a consensus sequence.; gene expression analysis; high-throughput dna affinity purification (dap) sequencing). PMID 14593252, 34824476
    repressor, site tgtgccttgtAATTCTTATCAGTAGAAATAaaaaaacgtg at -53.5 from the transcription start; weak evidence (a person inferred or reviewed a computer inference of sequence function based on similarity to a consensus sequence.; automated inference based on similarity to consensus sequences; gene expression analysis). PMID 14593252, 26151451
- idnDOTR (promoter idnDp): idnD, L-idonate 5-dehydrogenase; idnO, 5-keto-D-gluconate 5-reductase; idnT, L-idonate/5-ketogluconate/gluconate transporter; idnR, DNA-binding transcriptional dual regulator IdnR
    repressor, site cacgttttttTATTTCTACTGATAAGAATTacaaggcaca at -108.5 from the transcription start; weak evidence (a person inferred or reviewed a computer inference of sequence function based on similarity to a consensus sequence.; automated inference based on similarity to consensus sequences; gene expression analysis). PMID 14593252, 26151451
    repressor, site cgtaacatagTAATGTAACAATTTTCTGACgtgatcttca at -58.5 from the transcription start; weak evidence (a person inferred or reviewed a computer inference of sequence function based on similarity to a consensus sequence.; gene expression analysis; high-throughput dna affinity purification (dap) sequencing). PMID 14593252, 34824476
    repressor, site acaaggcacaTCACGTTATGCGTAACATAGtaatgtaaca at -78.5 from the transcription start; weak evidence (a person inferred or reviewed a computer inference of sequence function based on similarity to a consensus sequence.; automated inference based on similarity to consensus sequences; gene expression analysis; high-throughput dna affinity purification (dap) sequencing). PMID 14593252, 34824476, 11115104, 26151451
